beta-(1,4)-mannan degradation (MetaCyc pathway; reactions matched in BKMS-react)

1. 4-O-beta-D-mannopyranosyl-D-glucopyranose + phosphate = D-glucose + alpha-D-mannose 1-phosphate
   enzyme: 4-O-beta-D-mannosyl-D-glucose phosphorylase (EC 2.4.1.281); beta-1,4-mannooligosaccharide phosphorylase (EC 2.4.1.319); 1,4-beta-mannosyl-N-acetylglucosamine phosphorylase (EC 2.4.1.320)
   note: natural substrates
   ids: MetaCyc RXN-12977; SABIO-RK 14234; BRENDA BR49895
2. beta-mannobiose = 4-O-beta-D-mannopyranosyl-D-glucose
   enzyme: cellobiose epimerase (EC 5.1.3.11)
   note: natural substrates
   ids: MetaCyc RXN-15344; BRENDA BS407169,BS444799
3. beta-(1,4)-D-mannan + H2O = 1,4-D-mannobiose
   enzyme: mannan 1,4-mannobiosidase (EC 3.2.1.100)
   note: natural substrates, polymer
   ids: MetaCyc 3.2.1.100-RXN
4. beta-(1,4)-D-mannan + H2O = beta-(1,4)-mannan oligosaccharide
   enzyme: mannan endo-1,4-beta-mannosidase (EC 3.2.1.78) [Arabidopsis thaliana MAN1, MAN2, MAN3, MAN4, MAN5, MAN6, MAN7, MANP; Bacillus subtilis subsp. subtilis str. 168 gmuG]
   note: natural substrates, generic, polymer
   ids: MetaCyc 3.2.1.78-RXN
5. alpha-D-mannose 1-phosphate = D-mannose 6-phosphate
   enzyme: phosphoglucosamine mutase (EC 5.4.2.10) [Escherichia coli K-12 glmM; Bacillus subtilis subsp. subtilis str. 168 glmM]; phosphoglucomutase (alpha-D-glucose-1,6-bisphosphate-dependent) (EC 5.4.2.2) [Homo sapiens PGM1, PGM2; Mus musculus Pgm1, Pgm2; Saccharomyces cerevisiae S288C PGM1, PGM2; Escherichia coli K-12 pgm; Arabidopsis thaliana At1g23190, At1g70730, PGMP; Bacillus subtilis subsp. subtilis str. 168 pgcA]; phosphomannomutase (EC 5.4.2.8) [Homo sapiens PMM1, PMM2; Mus musculus Pmm1, Pmm2; Saccharomyces cerevisiae S288C SEC53; Escherichia coli K-12 manB; Arabidopsis thaliana PMM]
   note: intermediate (see [CPD:C03693]); natural substrates
   ids: KEGG R01818; MetaCyc PHOSMANMUT-RXN; SABIO-RK 69; BRENDA BR24,BS1189
6. beta-(1,4)-mannan oligosaccharide + phosphate = beta-(1,4)-mannan oligosaccharide + alpha-D-mannose 1-phosphate
   enzyme: beta-1,4-mannooligosaccharide phosphorylase (EC 2.4.1.319)
   note: natural substrates, generic, polymer
   ids: MetaCyc RXN-15202
7. D-Mannose 6-phosphate = D-fructose 6-phosphate
   enzyme: mannose-6-phosphate isomerase (EC 5.3.1.8) [Homo sapiens MPI; Mus musculus Mpi; Saccharomyces cerevisiae S288C PMI40; Escherichia coli K-12 manA; Arabidopsis thaliana PMI1, PMI2; Bacillus subtilis subsp. subtilis str. 168 manA, gmuF, yvyI]; glucose-6-phosphate isomerase (EC 5.3.1.9) [Homo sapiens GPI; Mus musculus Gpi; Saccharomyces cerevisiae S288C PGI1; Escherichia coli K-12 pgi; Arabidopsis thaliana PGI1, PGIC; Bacillus subtilis subsp. subtilis str. 168 pgi]
   note: natural substrates
   ids: KEGG R00772,R01819; MetaCyc MANNPISOM-RXN; SABIO-RK 1124; BRENDA BR239
Gene names in square brackets are Swiss-Prot proteins with that EC number.